Antibiotic biosynthesis: steps and enzymes across species

Class: Antibiotic biosynthesis. Curated in 67 organisms.

Members:
- L-threonine:uridine-5'-aldehyde transaldolase (EC 2.2.1.-), 3 proteins: uridine-5'-aldehyde + L-threonine = (5'S,6'S)-C-glycyluridine + acetaldehyde
- 3-hydroxy-4-methylanthranilate adenylyltransferase (EC 2.7.7.97), 2 proteins: 3-hydroxy-4-methylanthranilate + ATP + H(+) = 3-hydroxy-4-methylanthranilyl-5'-AMP + diphosphate
- Aminodeoxychorismate synthase (EC 2.6.1.85), 2 proteins: chorismate + L-glutamine = 4-amino-4-deoxychorismate + L-glutamate
- 4-amino-4-deoxychorismate mutase (EC 5.4.99.67), 2 proteins: 4-amino-4-deoxychorismate = 4-amino-4-deoxyprephenate
- 4-amino-4-deoxyprephenate dehydrogenase (EC 1.3.1.121), 2 proteins: 4-amino-4-deoxyprephenate + NAD(+) = 3-(4-aminophenyl)pyruvate + CO2 + NADH + H(+)
- 2-ketoarginine methyltransferase (EC 2.1.1.243), 2 proteins: 5-guanidino-2-oxopentanoate + S-adenosyl-L-methionine = (3R)-5-guanidino-3-methyl-2-oxopentanoate + S-adenosyl-L-homocysteine + H(+)
- dTDP-4-dehydro-6-deoxyglucose 3-epimerase (EC 5.1.3.27), 2 proteins: dTDP-4-dehydro-6-deoxy-alpha-D-glucose = dTDP-4-dehydro-6-deoxy-alpha-D-allose
- Uridine-5'-phosphate dioxygenase (EC 1.14.11.49), 2 proteins: UMP + 2-oxoglutarate + O2 = uridine-5'-aldehyde + succinate + CO2 + phosphate
- 2-epi-5-epi-valiolone synthase (EC 4.2.3.152), 2 proteins: D-sedoheptulose 7-phosphate = 2-epi-5-epi-valiolone + phosphate
- dTDP-3-amino-3,4,6-trideoxy-alpha-D-glucose transaminase (EC 2.6.1.106), 2 proteins: dTDP-3-amino-3,4,6-trideoxy-alpha-D-glucose + 2-oxoglutarate = dTDP-3-dehydro-4,6-dideoxy-alpha-D-glucose + L-glutamate
- dTDP-4-dehydro-6-deoxy-alpha-D-glucopyranose 2,3-dehydratase (EC 4.2.1.159), 2 proteins: dTDP-4-dehydro-6-deoxy-alpha-D-glucose = dTDP-3,4-didehydro-2,6-dideoxy-alpha-D-glucose + H2O
- dTDP-3,4-didehydro-2,6-dideoxy-alpha-D-glucose 3-reductase (EC 1.1.1.384), 2 proteins: dTDP-4-dehydro-2,6-dideoxy-alpha-D-glucose + NADP(+) = dTDP-3,4-didehydro-2,6-dideoxy-alpha-D-glucose + NADPH + H(+)
- dTDP-glucose 4,6-dehydratase (EC 4.2.1.46), 2 proteins: dTDP-alpha-D-glucose = dTDP-4-dehydro-6-deoxy-alpha-D-glucose + H2O
- Glucose-1-phosphate thymidylyltransferase (EC 2.7.7.24), 2 proteins: dTTP + alpha-D-glucose 1-phosphate + H(+) = dTDP-alpha-D-glucose + diphosphate
- Phloroglucinol synthase (EC 2.3.1.253), 2 proteins: 3 malonyl-CoA + 3 H(+) = 1,3,5-trihydroxybenzene + 3 CO2 + 3 CoA
- 4-methyl-3-hydroxyanthranilic acid carrier protein, 1 protein
- 4-amino-L-phenylalanine/4-methylamino-L-phenylalanine methyltransferase (EC 2.1.1.-), 1 protein: 4-amino-L-phenylalanine + S-adenosyl-L-methionine = 4-methylamino-L-phenylalanine + S-adenosyl-L-homocysteine + H(+); 4-methylamino-L-phenylalanine + S-adenosyl-L-methionine = 4-dimethylamino-L-phenylalanine + S-adenosyl-L-homocysteine + H(+)
- 4-amino-L-phenylalanyl-[CmlP-peptidyl-carrier-protein] 3-hydroxylase (EC 1.14.99.65), 1 protein: 4-amino-L-phenylalanyl-[peptidyl-carrier protein] + AH2 + O2 = (2R)-2-(4-aminophenyl)-L-seryl-[peptidyl-carrier protein] + A + H2O
- Alpha-N-dichloroacetyl-p-aminophenylserinol N-oxygenase (EC 1.14.99.67), 1 protein: alpha-N-dichloroacetyl-p-aminophenylserinol + AH2 + 2 O2 = chloramphenicol + A + 2 H2O
- Non-ribosomal peptide synthetase CmlP (EC 6.2.1.-), 1 protein: 4-amino-L-phenylalanine + holo-[peptidyl-carrier protein] + ATP = 4-amino-L-phenylalanyl-[peptidyl-carrier protein] + AMP + diphosphate
- 3-amino-4-hydroxybenzoate 2-monooxygenase PtmB3 (EC 1.14.13.249), 1 protein: 3-amino-4-hydroxybenzoate + NADPH + O2 + H(+) = 3-amino-2,4-dihydroxybenzoate + NADP(+) + H2O
- 3-amino-4-hydroxybenzoate 2-monooxygenase PtnB3 (EC 1.14.13.249), 1 protein: 3-amino-4-hydroxybenzoate + NADPH + O2 + H(+) = 3-amino-2,4-dihydroxybenzoate + NADP(+) + H2O
- Nitrosuccinate lyase (EC 4.3.99.5), 1 protein: 2-nitrobutanedioate = fumarate + nitrite + H(+)
- L-aspartate N-monooxygenase (nitrosuccinate-forming) (EC 1.14.13.248), 1 protein: L-aspartate + 3 NADPH + 3 O2 + 2 H(+) = 2-nitrobutanedioate + 3 NADP(+) + 4 H2O
- 3-amino-4-hydroxybenzoate 2-monooxygenase (EC 1.14.13.249), 1 protein: 3-amino-4-hydroxybenzoate + NADPH + O2 + H(+) = 3-amino-2,4-dihydroxybenzoate + NADP(+) + H2O
- 3-amino-2-hydroxy-4-methoxybenzoate diazotase (EC 6.7.1.1), 1 protein: 3-amino-2-hydroxy-4-methoxybenzoate + nitrite + ATP = cremeomycin + AMP + diphosphate + H2O
- 3-amino-4-hydroxybenzoate 4-O-methyltransferase (EC 2.1.1.380), 1 protein: 3-amino-2,4-dihydroxybenzoate + S-adenosyl-L-methionine = 3-amino-2-hydroxy-4-methoxybenzoate + S-adenosyl-L-homocysteine + H(+)
- Alpha-ketoglutarate-dependent L-arginine hydroxylase (EC 1.14.11.41), 1 protein: L-arginine + 2-oxoglutarate + O2 = (2S,3S)-hydroxyarginine + succinate + CO2
- Capreomycidine synthase (EC 4.2.1.145), 1 protein: (2S,3S)-hydroxyarginine = (2S,3R)-capreomycidine + H2O
- 3-methylarginine biosynthesis aminotransferase ArgM (EC 2.6.1.125, 2.6.1.126), 1 protein: L-arginine + 2-oxoglutarate = 5-guanidino-2-oxopentanoate + L-glutamate; (3R)-5-guanidino-3-methyl-2-oxopentanoate + L-aspartate = (3R)-3-methyl-L-arginine + oxaloacetate
- Protoasukamycin 4-monooxygenase (EC 1.14.13.215), 1 protein: protoasukamycin + NADH + O2 + H(+) = 4-hydroxyprotoasukamycin + NAD(+) + H2O
- NADH-dependent FMN reductase AsuE2 (EC 1.5.1.42), 1 protein: FMNH2 + NAD(+) = FMN + NADH + 2 H(+)
- 4-hydroxyprotoasukamycin monooxygenase (EC 1.14.13.-), 1 protein: 4-hydroxyprotoasukamycin + NADH + O2 + H(+) = asukamycin + NAD(+) + H2O
- 4-aminobenzoate N-oxygenase (EC 1.14.99.68), 1 protein: 4-aminobenzoate + AH2 + 2 O2 = 4-nitrobenzoate + A + 2 H2O
- Luteothin monooxygenase (EC 1.14.15.37), 1 protein: luteothin + 4 reduced [2Fe-2S]-[ferredoxin] + 2 O2 + 4 H(+) = aureothin + 4 oxidized [2Fe-2S]-[ferredoxin] + 3 H2O
- Demethylluteothin O-methyltransferase (EC 2.1.1.353), 1 protein: demethylluteothin + S-adenosyl-L-methionine = luteothin + S-adenosyl-L-homocysteine
- 5-methyl-1-naphthoate synthase (EC 2.3.1.236), 1 protein: 5 malonyl-CoA + acetyl-CoA + 3 NADPH + 7 H(+) = 5-methyl-1-naphthoate + 5 CO2 + 3 NADP(+) + 6 CoA + 4 H2O
- 5-methyl-1-naphthoate 3-hydroxylase (EC 1.14.13.189), 1 protein: 5-methyl-1-naphthoate + NADPH + O2 + H(+) = 3-hydroxy-5-methyl-1-naphthoate + NADP(+) + H2O
- 3-hydroxy-5-methyl-1-naphthoate 3-O-methyltransferase (EC 2.1.1.302), 1 protein: 3-hydroxy-5-methyl-1-naphthoate + S-adenosyl-L-methionine = 3-methoxy-5-methyl-1-naphthoate + S-adenosyl-L-homocysteine + H(+)
- L-propargylglycine--L-glutamate ligase (EC 6.3.2.-), 1 protein: L-propargylglycine + L-glutamate + ATP = L-gamma-glutamyl-L-propargylglycine + ADP + phosphate + H(+)
- L-2-amino-4-chloropent-4-enoate dechlorinase/desaturase (EC 4.5.1.-), 1 protein: L-2-amino-4-chloropent-4-enoate = L-propargylglycine + chloride + H(+)
- 4-chloro-allylglycine synthase (EC 1.14.99.-), 1 protein: 4-chloro-L-lysine + AH2 + O2 = L-2-amino-4-chloropent-4-enoate + formaldehyde + A + NH4(+) + H2O
- L-lysine 4-chlorinase (EC 1.14.20.-), 1 protein: L-lysine + chloride + 2-oxoglutarate + O2 + H(+) = 4-chloro-L-lysine + succinate + CO2 + H2O
- L-gamma-glutamyl-L-propargylglycine hydroxylase (EC 1.14.11.-), 1 protein: L-gamma-glutamyl-L-propargylglycine + 2-oxoglutarate + O2 = L-gamma-glutamyl-(3R)-L-beta-ethynylserine + succinate + CO2
- 2-(S-pantetheinyl)-carbapenam-3-carboxylate methyltransferase (EC 2.1.1.394), 1 protein: (2R,3R,5R)-2-(S-pantetheinyl)-carbapenam-3-carboxylate + AH2 + 2 S-adenosyl-L-methionine = (2R,3R,5S,6R)-6-(methyl)-2-(S-pantetheinyl)-carbapenam-3-carboxylate + 5'-deoxyadenosine + L-methionine + A + S-adenosyl-L-homocysteine + 2 H(+); (2R,3R,5S,6R)-6-(methyl)-2-(S-pantetheinyl)-carbapenam-3-carboxylate + AH2 + 2 S-adenosyl-L-methionine = (2R,3R,5S,6R)-6-(ethyl)-2-(S-pantetheinyl)-carbapenam-3-carboxylate + 5'-deoxyadenosine + L-methionine + A + S-adenosyl-L-homocysteine + 2 H(+)
- 2-(S-pantetheinyl)-carbapenam-3-carboxylate synthase (EC 4.4.1.44), 1 protein: (3S,5S)-carbapenam-3-caboxylate + (R)-pantetheine + S-adenosyl-L-methionine = (2R,3R,5R)-2-(S-pantetheinyl)-carbapenam-3-carboxylate + 5'-deoxyadenosine + L-methionine + H(+)
- 5'-C-glycyluridine monooxygenase-decarboxylase (EC 1.-.-.-), 1 protein: (5'S,6'R)-C-glycyluridine + O2 = uridine-5'-carboxamide + CO2 + H2O
- Altemicidin L-isoleucyltransferase (EC 2.3.2.39), 1 protein: altemicidin + L-isoleucyl-tRNA(Ile) = SB-203207 + tRNA(Ile) + 2 H(+)
- (2S,3R)-3-methyl-L-phenylalanine:[peptidyl carrier-protein] ligase (EC 2.3.1.-), 1 protein: (2S,3R)-3-methyl-L-phenylalanine + holo-[peptidyl-carrier protein] + ATP = (3R)-3-methyl-L-phenylalanyl-[peptidyl carrier-protein] + AMP + diphosphate
- (2S,3R)-3-methyl-L-phenylalanyl-transferase (EC 2.3.2.38), 1 protein: SB-203207 + (3R)-3-methyl-L-phenylalanyl-[peptidyl carrier-protein] = SB-203208 + holo-[peptidyl-carrier protein]
- Demethylaltemicidin N-methyltransferase (EC 2.1.1.-), 1 protein: demethylaltemicidin + S-adenosyl-L-methionine = altemicidin + S-adenosyl-L-homocysteine + H(+)
- Didehydrodemethylaltemicidin reductase (EC 1.5.98.-), 1 protein: didehydrodemethylaltemicidin + reduced coenzyme F420-(gamma-L-Glu)(n) = demethylaltemicidin + oxidized coenzyme F420-(gamma-L-Glu)(n) + H(+)
- Acyl carrier protein SbzG, 1 protein
- Probable epimerase SbzH (EC 5.1.-.-), 1 protein
- 2-sulfamoylacetyl transferase (EC 2.-.-.-), 1 protein: 2-sulfamoylacetyl-[peptidyl-carrier protein] + (4aR,6S,7R)-2-(adenosyl(5')diphospho(5)ribosyl)-6-hydroxy-7-amino-4-carbamoyl-4a,5,6,7-tetrahydro-2H-cyclopenta[c]pyridine-7-carboxylate = (4aR,6S,7R)-2-(adenosyl(5')diphospho(5)ribosyl)-6-hydroxy-7-acetamidosulfomoyl-4-carbamoyl-4a,5,6,7-tetrahydro-2H-cyclopenta[c]pyridine-7-carboxylate + holo-[peptidyl-carrier protein] + H(+)
- 2-oxoethane-1-sulfonamide dehydrogenase (EC 1.2.1.-), 1 protein: 2-oxoethane-1-sulfonamide + NAD(+) + H2O = 2-sulfamoylacetate + NADH + 2 H(+)
- Acyl carrier protein SbzK, 1 protein
- 2-sulfamoylacetate:[peptidyl-carrier protein] ligase (EC 6.2.1.-), 1 protein: 2-sulfamoylacetate + holo-[peptidyl-carrier protein] + ATP = 2-sulfamoylacetyl-[peptidyl-carrier protein] + AMP + diphosphate
- 2-oxoethane-1-sulfonamide synthase (EC 1.13.11.95), 1 protein: L-cysteine + 2 O2 = 2-oxoethane-1-sulfonamide + CO2 + H2O; L-cysteine + O2 = (Z)-2-aminoethene-1-SO-thioperoxol + CO2 + H2O; (Z)-2-aminoethene-1-SO-thioperoxol + O2 = (Z)-2-aminoethene-1-sulfonate + H(+); (Z)-2-aminoethene-1-sulfonate + H(+) = 2-oxoethane-1-sulfonamide
- Altemicidin biosynthesis protein SbzN, 1 protein
- Altemicidin biosynthesis protein SbzO, 1 protein
- S-adenosyl-L-methionine:NAD(+) aminocarboxypropyltransferase (EC 2.5.1.161), 1 protein: S-adenosyl-L-methionine + NAD(+) = (4aR,7S)-2-(adenosyl(5')diphospho(5)ribosyl)-7-amino-4-carbamoyl-4a,5,6,7-tetrahydro-2H-cyclopenta[c]pyridine-7-carboxylate + S-methyl-5'-thioadenosine + 2 H(+)
- Altemicidin intermediate 1 C-2-hydroxylase (EC 1.14.11.-), 1 protein: (4aR,7S)-2-(adenosyl(5')diphospho(5)ribosyl)-7-amino-4-carbamoyl-4a,5,6,7-tetrahydro-2H-cyclopenta[c]pyridine-7-carboxylate + 2-oxoglutarate + O2 = (4aR,6S,7R)-2-(adenosyl(5')diphospho(5)ribosyl)-6-hydroxy-7-amino-4-carbamoyl-4a,5,6,7-tetrahydro-2H-cyclopenta[c]pyridine-7-carboxylate + succinate + CO2
- 2-epi-5-epi-valiolone epimerase (EC 5.1.3.33), 1 protein: 2-epi-5-epi-valiolone = 5-epi-valiolone
- 1-cyclohexenylcarbonyl-CoA reductase (EC 1.3.1.120), 1 protein: (4R,5R)-4,5-dihydroxycyclohex-2-ene-1-carbonyl-CoA + NADP(+) = (3R,4R)-3,4-dihydroxycyclohexa-1,5-diene-1-carbonyl-CoA + NADPH + H(+); (3S)-3-hydroxycyclohexane-1-carbonyl-CoA + NADP(+) = (5S)-5-hydroxycyclohex-1-ene-1-carbonyl-CoA + NADPH + H(+); cyclohexane-1-carbonyl-CoA + NADP(+) = cyclohex-1-ene-1-carbonyl-CoA + NADPH + H(+)
- 4-hydroxyphenylpyruvate 3-dimethylallyltransferase (EC 2.5.1.111), 1 protein: 3-(4-hydroxyphenyl)pyruvate + dimethylallyl diphosphate = 3-dimethylallyl-4-hydroxyphenylpyruvate + diphosphate
- 4-hydroxy-3-prenylphenylpyruvate oxygenase/4-hydroxy-3-prenylbenzoate synthase (EC 1.13.11.83, 1.13.12.23), 1 protein: 3-dimethylallyl-4-hydroxyphenylpyruvate + O2 = 3-dimethylallyl-4-hydroxymandelate + CO2; 3-dimethylallyl-4-hydroxymandelate + O2 = 3-dimethylallyl-4-hydroxybenzoate + CO2 + H2O
- 1'-carboxy-chondrochloren decarboxylase (EC 4.1.1.129), 1 protein: 1'-carboxy-chondrochloren A + FAD + 2 H(+) = chondrochloren A + FADH2 + CO2; 1'-carboxy-chondrochloren B + FAD + 2 H(+) = chondrochloren B + FADH2 + CO2
- C-methyltransferase CouO (EC 2.1.1.-), 1 protein
- Tetracycline 7-halogenase (EC 1.14.19.49), 1 protein: tetracycline + FADH2 + chloride + O2 = 7-chlorotetracycline + FAD + 2 H2O + H(+)
- Terpentedienyl-diphosphate synthase (EC 5.5.1.15), 1 protein: (2E,6E,10E)-geranylgeranyl diphosphate = terpentedienyl diphosphate
- Terpentetriene synthase (EC 4.2.3.36), 1 protein: terpentedienyl diphosphate = terpentetriene + diphosphate
- L-serine/homoserine O-acetyltransferase (EC 2.3.1.30, 2.3.1.31), 1 protein: L-serine + acetyl-CoA = O-acetyl-L-serine + CoA; L-homoserine + acetyl-CoA = O-acetyl-L-homoserine + CoA
- Methyldehydrofosmidomycin synthase (EC 1.14.11.-), 1 protein: [2-(trimethylamino)ethyl]phosphonate + 2-oxoglutarate + O2 = 2-(trimethylamino)-vinylphosphonate + succinate + CO2 + H2O; 2-(trimethylamino)-vinylphosphonate + 2-oxoglutarate + O2 = methyldehydrofosmidomycin + formaldehyde + succinate + CO2
- Nonribosomal peptide synthase SfmB (EC 6.2.1.66), 1 protein: holo-[peptidyl-carrier protein] + glycine + ATP = glycyl-[peptidyl-carrier protein] + AMP + diphosphate
- 3-methyl-L-tyrosine peroxygenase (EC 1.11.2.5), 1 protein: 3-methyl-L-tyrosine + H2O2 = 5-hydroxy-3-methyl-L-tyrosine + H2O
- L-tyrosine C(3)-methyltransferase (EC 2.1.1.304), 1 protein: L-tyrosine + S-adenosyl-L-methionine = 3-methyl-L-tyrosine + S-adenosyl-L-homocysteine + H(+)
- O-methyltransferase SfmM3 (EC 2.1.1.-), 1 protein: 5-hydroxy-3-methyl-L-tyrosine + S-adenosyl-L-methionine = 5-hydroxy-3-methyl-O-methyl-L-tyrosine + S-adenosyl-L-homocysteine + H(+)
- Dapdiamide synthesis protein DdaC (EC 1.-.-.-), 1 protein
- Dapdiamide synthesis protein DdaD, 1 protein
- Dapdiamide A synthase (EC 6.3.2.47), 1 protein: 3-[[[(2R,3R)-3-carboxyoxiran-2-yl]carbonyl]amino]-L-alanine + L-valine + ATP = dapdiamide E + ADP + phosphate + H(+); N(3)-fumaramoyl-(S)-2,3-diaminopropanoate + L-valine + ATP = dapdiamide A + ADP + phosphate + H(+); N(3)-fumaramoyl-(S)-2,3-diaminopropanoate + L-isoleucine + ATP = dapdiamide B + ADP + phosphate + H(+); N(3)-fumaramoyl-(S)-2,3-diaminopropanoate + L-leucine + ATP = dapdiamide C + ADP + phosphate + H(+)
- Fumarate--(S)-2,3-diaminopropanoate ligase (EC 6.3.2.46), 1 protein: (S)-2,3-diaminopropanoate + fumarate + ATP = N(3)-fumaroyl-(S)-2,3-diaminopropanoate + AMP + diphosphate
- dTDP-3-amino-3,4,6-trideoxy-alpha-D-glucopyranose N,N-dimethyltransferase (EC 2.1.1.234), 1 protein: dTDP-3-amino-3,4,6-trideoxy-alpha-D-glucose + 2 S-adenosyl-L-methionine = dTDP-alpha-D-desosamine + 2 S-adenosyl-L-homocysteine + 2 H(+)
- 10-deoxymethynolide desosaminyltransferase (EC 2.4.1.277), 1 protein: 10-deoxymethynolide + dTDP-alpha-D-desosamine = 10-deoxymethymycin + dTDP + H(+)
- Protein DesVIII, 1 protein
- Pikromycin polyketide synthase component PikAI (EC 2.3.1.239, 2.3.1.240), 1 protein: 5 (S)-methylmalonyl-CoA + malonyl-CoA + 5 NADPH + 11 H(+) = 10-deoxymethynolide + 6 CO2 + 5 NADP(+) + 6 CoA + 2 H2O; 6 (S)-methylmalonyl-CoA + malonyl-CoA + 5 NADPH + 12 H(+) = narbonolide + 7 CO2 + 5 NADP(+) + 7 CoA + 2 H2O
- Pikromycin polyketide synthase component PikAII (EC 2.3.1.239, 2.3.1.240), 1 protein: 5 (S)-methylmalonyl-CoA + malonyl-CoA + 5 NADPH + 11 H(+) = 10-deoxymethynolide + 6 CO2 + 5 NADP(+) + 6 CoA + 2 H2O; 6 (S)-methylmalonyl-CoA + malonyl-CoA + 5 NADPH + 12 H(+) = narbonolide + 7 CO2 + 5 NADP(+) + 7 CoA + 2 H2O
- Pikromycin polyketide synthase component PikAIII (EC 2.3.1.239, 2.3.1.240), 1 protein: 5 (S)-methylmalonyl-CoA + malonyl-CoA + 5 NADPH + 11 H(+) = 10-deoxymethynolide + 6 CO2 + 5 NADP(+) + 6 CoA + 2 H2O; 6 (S)-methylmalonyl-CoA + malonyl-CoA + 5 NADPH + 12 H(+) = narbonolide + 7 CO2 + 5 NADP(+) + 7 CoA + 2 H2O
- Pikromycin polyketide synthase component PikAIV (EC 2.3.1.239, 2.3.1.240), 1 protein: 5 (S)-methylmalonyl-CoA + malonyl-CoA + 5 NADPH + 11 H(+) = 10-deoxymethynolide + 6 CO2 + 5 NADP(+) + 6 CoA + 2 H2O; 6 (S)-methylmalonyl-CoA + malonyl-CoA + 5 NADPH + 12 H(+) = narbonolide + 7 CO2 + 5 NADP(+) + 7 CoA + 2 H2O
- Thioesterase PikA5 (EC 3.1.2.-), 1 protein
- Cytochrome P450 monooxygenase PikC (EC 1.14.15.33), 1 protein: narbomycin + 2 reduced [2Fe-2S]-[ferredoxin] + O2 + 2 H(+) = pikromycin + 2 oxidized [2Fe-2S]-[ferredoxin] + H2O; narbomycin + 2 reduced [2Fe-2S]-[ferredoxin] + O2 + 2 H(+) = neopikromycin + 2 oxidized [2Fe-2S]-[ferredoxin] + H2O; narbomycin + 4 reduced [2Fe-2S]-[ferredoxin] + 2 O2 + 4 H(+) = novapikromycin + 4 oxidized [2Fe-2S]-[ferredoxin] + 2 H2O; 10-deoxymethymycin + 2 reduced [2Fe-2S]-[ferredoxin] + O2 + 2 H(+) = methymycin + 2 oxidized [2Fe-2S]-[ferredoxin] + H2O; 10-deoxymethymycin + 2 reduced [2Fe-2S]-[ferredoxin] + O2 + 2 H(+) = neomethymycin + 2 oxidized [2Fe-2S]-[ferredoxin] + H2O; 10-deoxymethymycin + 4 reduced [2Fe-2S]-[ferredoxin] + 2 O2 + 4 H(+) = novamethymycin + 4 oxidized [2Fe-2S]-[ferredoxin] + 2 H2O
- O-demethylpuromycin-O-methyltransferase (EC 2.1.1.38), 1 protein: O-demethylpuromycin + S-adenosyl-L-methionine = puromycin + S-adenosyl-L-homocysteine + H(+)
- Puromycin N-acetyltransferase (EC 2.3.1.-), 1 protein
- 3,5-dihydroxyphenylacetyl-CoA synthase (EC 2.3.1.246), 1 protein: 4 malonyl-CoA + 4 H(+) = (3,5-dihydroxyphenyl)acetyl-CoA + 4 CO2 + 3 CoA + H2O
- Nonribosomal peptide synthetase easA (EC 6.3.2.-), 1 protein
- Highly reducing polyketide synthase easB (EC 2.3.1.-), 1 protein
- Acyltransferase easC (EC 2.3.1.-), 1 protein
- Acyl-CoA ligase easD (EC 6.2.1.-), 1 protein
- Ent-pimara-9(11),15-diene synthase (EC 4.2.3.31), 1 protein: ent-copalyl diphosphate = ent-pimara-9(11),15-diene + diphosphate
- Ent-copalyl diphosphate synthase (EC 5.5.1.13), 1 protein: (2E,6E,10E)-geranylgeranyl diphosphate = ent-copalyl diphosphate
- Tetracenomycin B2 monooxygenase-dioxygenase (EC 1.14.13.200), 1 protein: tetracenomycin B2 + 2 NADPH + 2 O2 + 2 H(+) = 8-demethyltetracenomycin C + 2 NADP(+) + H2O; tetracenomycin A2 + 2 NADPH + 2 O2 + 2 H(+) = tetracenomycin C + 2 NADP(+) + H2O
- Elloramycin glycosyltransferase ElmGT (EC 2.4.1.331), 1 protein: 8-demethyltetracenomycin C + dTDP-beta-L-rhamnose = 8-demethyl-8-alpha-L-rhamnosyl-tetracenomycin C + dTDP + H(+)
- 8-demethyl-8-alpha-L-rhamnosyl tetracenomycin-C 2'-O-methyltransferase (EC 2.1.1.305), 1 protein: 8-demethyl-8-alpha-L-rhamnosyl-tetracenomycin C + S-adenosyl-L-methionine = 8-demethyl-8-(2-O-methyl-alpha-L-rhamnosyl)-tetracenomycin C + S-adenosyl-L-homocysteine + H(+)
- 8-demethyl-8-(2-methoxy-alpha-L-rhamnosyl)-tetracenomycin-C 3'-O-methyltransferase (EC 2.1.1.306), 1 protein: 8-demethyl-8-(2-O-methyl-alpha-L-rhamnosyl)-tetracenomycin C + S-adenosyl-L-methionine = 8-demethyl-8-(2,3-di-O-methyl-alpha-L-rhamnosyl)-tetracenomycin C + S-adenosyl-L-homocysteine + H(+)
- 8-demethyl-8-(2,3-dimethoxy-alpha-L-rhamnosyl)-tetracenomycin-C 4'-O-methyltransferase (EC 2.1.1.307), 1 protein: 8-demethyl-8-(2,3-di-O-methyl-alpha-L-rhamnosyl)-tetracenomycin C + S-adenosyl-L-methionine = 8-demethyl-8-(2,3,4-tri-O-methyl-alpha-L-rhamnosyl)-tetracenomycin C + S-adenosyl-L-homocysteine + H(+)
- S-adenosylmethionine-dependent methyltransferase FlcA (EC 2.1.1.-), 1 protein: thiohydroxamate + S-adenosyl-L-methionine = fluopsin + S-adenosyl-L-homocysteine + H(+)
- S-succinyl-L-cysteine lyase (EC 4.4.1.-), 1 protein: fumarate + L-cysteine = S-[(2R)-succino]-L-cysteine
- S-[(2R)-succino]-(hydroxyimino)methanethiol lyase (EC 4.4.1.-), 1 protein: S-[(2R)-succino]-(hydroxyimino)methanethiol = thiohydroxamate + fumarate
- S-succinyl-2-(hydroxyimino)methanethiol synthase (EC 1.3.3.-), 1 protein: S-[(2R)-succino]-(hydroxyimino)ethanethiol + O2 = S-[(2R)-succino]-(hydroxyimino)methanethiol + formate + H(+)
- S-succinyl-2-(hydroxyimino)ethanethiol synthase (EC 1.3.3.-), 1 protein: S-[(2R)-succino]-L-cysteine + O2 = S-[(2R)-succino]-(hydroxyimino)ethanethiol + CO2 + H2O
- 2-phosphonomethylmalate synthase (EC 2.3.3.19), 1 protein: 3-phosphonopyruvate + acetyl-CoA + H2O = (R)-2-(phosphonomethyl)malate + CoA + H(+)
- Phosphoenolpyruvate phosphomutase (EC 5.4.2.9), 1 protein: phosphoenolpyruvate + H(+) = 3-phosphonopyruvate
- CMP-5'-(N-hydroxy-3-aminopropyl)phosphonate acetyltransferase (EC 2.3.1.-), 1 protein: CMP-5'-(N-hydroxy-3-aminopropyl)phosphonate + acetyl-CoA = CMP-5'-(N-acetyl-N-hydroxy-3-aminopropyl)phosphonate + CoA
- CMP-5'-(3-aminopropyl)phosphonate hydroxylase (EC 1.14.13.-), 1 protein: CMP-5'-(3-aminopropyl)phosphonate + NADPH + O2 = CMP-5'-(N-hydroxy-3-aminopropyl)phosphonate + NADP(+) + H2O
- CMP-5'-(3-aminopropyl)phosphonate synthase (EC 2.7.7.-, 4.1.1.-), 1 protein: 2-amino-4-phosphonobutanoate + CTP = CMP-5'-(3-amino-3-carboxypropyl)phosphonate + diphosphate; CMP-5'-(3-amino-3-carboxypropyl)phosphonate + H(+) = CMP-5'-(3-aminopropyl)phosphonate + CO2
- CMP-5'-(N-acetyl-N-hydroxy-3-aminopropyl)phosphonate hydrolase (EC 3.6.1.-), 1 protein: CMP-5'-(N-acetyl-N-hydroxy-3-aminopropyl)phosphonate + H2O = 3-(N-acetyl-N-hydroxy)aminopropylphosphonate + CMP + H(+)
- FR-33289 synthase (EC 1.14.11.-), 1 protein: 3-(N-acetyl-N-hydroxy)aminopropylphosphonate + 2-oxoglutarate + O2 = (R)-(3-(acetylhydroxyamino)-2-hydroxypropyl)phosphonate + succinate + CO2
- Polyketide synthase GfsA (EC 2.3.1.-, 4.1.1.-), 1 protein
- Polyketide synthase GfsB (EC 2.3.1.-), 1 protein
- Polyketide synthase GfsC (EC 2.3.1.-), 1 protein
- Polyketide synthase GfsD (EC 2.3.1.-), 1 protein
- Polyketide synthase GfsE (EC 2.3.1.-), 1 protein
- Cytochrome P450 GfsF (EC 1.14.-.-), 1 protein
- Methyltransferase GfsG (EC 2.1.1.-), 1 protein
- Probable HTH-type transcriptional regulator GfsR, 1 protein
- Holothin acyltransferase (EC 2.3.1.-), 1 protein: marinoloyl-CoA C + holothin = thiomarinol C + CoA; pseudomonoyl-CoA C + holothin = pseudomonic acid C--holothin + CoA
- Marinolic acid--CoA ligase (EC 6.2.1.60), 1 protein: ATP + a marinolic acid + CoA = AMP + diphosphate + a marinoloyl-CoA.; ATP + a pseudomonic acid + CoA = AMP + diphosphate + a pseudomonoyl-CoA.; marinolate C + ATP + CoA = marinoloyl-CoA C + AMP + diphosphate; pseudomonate C + ATP + CoA = pseudomonoyl-CoA C + AMP + diphosphate
- Myo-inositol dehydrogenase Hyg17 (EC 1.1.1.-), 1 protein: myo-inositol + NAD(+) = myo-inosose-5 + NADH + H(+)
- 3-hydroxy-4-methyl-anthranilyl-[aryl-carrier protein] 5-monooxygenase (EC 1.14.13.223), 1 protein: 3-hydroxy-4-methylanthranilyl-[aryl-carrier protein] + NADH + O2 + H(+) = 3,5-dihydroxy-4-methylanthranilyl-[aryl-carrier protein] + NAD(+) + H2O
- Putative acyl-[acyl-carrier-protein] synthase MmyC (EC 2.3.1.-), 1 protein
- Beta-ketoacyl-[acyl-carrier-protein] synthase III RedP (EC 2.3.1.180), 1 protein: malonyl-[ACP] + acetyl-CoA + H(+) = 3-oxobutanoyl-[ACP] + CO2 + CoA
- Phenylpyruvate C(3)-methyltransferase (EC 2.1.1.281), 1 protein: 3-phenylpyruvate + S-adenosyl-L-methionine = (3S)-2-oxo-3-phenylbutanoate + S-adenosyl-L-homocysteine + H(+)
- Enduracididine beta-hydroxylase (EC 1.14.11.40), 1 protein: L-enduracididine + 2-oxoglutarate + O2 = (3S)-3-hydroxy-L-enduracididine + succinate + CO2
- L-aspartate:5-guanidino-3-methyl-2-oxopentanoate transaminase (EC 2.6.1.126), 1 protein: (3R)-5-guanidino-3-methyl-2-oxopentanoate + L-aspartate = (3R)-3-methyl-L-arginine + oxaloacetate
- Isonocardicin synthase (EC 2.5.1.38), 1 protein: nocardicin G + S-adenosyl-L-methionine = isonocardicin C + S-methyl-5'-thioadenosine + H(+); nocardicin E + S-adenosyl-L-methionine = isonocardicin A + S-methyl-5'-thioadenosine + H(+)
- Nocardicin C-9' epimerase (EC 5.1.1.14), 1 protein: isonocardicin C = nocardicin C; isonocardicin A = nocardicin A
- Nocardicin C N-oxygenase (EC 1.14.15.43), 1 protein: nocardicin C + 4 reduced [2Fe-2S]-[ferredoxin] + 2 O2 + 2 H(+) = nocardicin A + 4 oxidized [2Fe-2S]-[ferredoxin] + 3 H2O
- Nocamycin O-methyltransferase (EC 2.1.1.351), 1 protein: nocamycin E + S-adenosyl-L-methionine = nocamycin I + S-adenosyl-L-homocysteine
- Neocarzinostatin naphthoate synthase (EC 2.3.1.237), 1 protein: 5 malonyl-CoA + acetyl-CoA + 2 NADPH + 6 H(+) = 2-hydroxy-5-methyl-1-naphthoate + 5 CO2 + 2 NADP(+) + 6 CoA + 3 H2O
- 2,7-dihydroxy-5-methyl-1-naphthoate 7-O-methyltransferase (EC 2.1.1.303), 1 protein: 2,7-dihydroxy-5-methyl-1-naphthoate + S-adenosyl-L-methionine = 2-hydroxy-7-methoxy-5-methyl-1-naphthoate + S-adenosyl-L-homocysteine + H(+)
- 2-hydroxy-7-methoxy-5-methyl-1-naphthoate--CoA ligase (EC 6.2.1.43), 1 protein: 2-hydroxy-7-methoxy-5-methyl-1-naphthoate + ATP + CoA = 2-hydroxy-7-methoxy-5-methyl-1-naphthoyl-CoA + AMP + diphosphate
- 2-hydroxy-5-methyl-1-naphthoate 7-hydroxylase (EC 1.14.15.31), 1 protein: 2-hydroxy-5-methyl-1-naphthoate + 2 reduced [2Fe-2S]-[ferredoxin] + O2 + 2 H(+) = 2,7-dihydroxy-5-methyl-1-naphthoate + 2 oxidized [2Fe-2S]-[ferredoxin] + H2O
- L-evernosamine nitrososynthase (EC 1.14.13.187), 1 protein: dTDP-beta-L-evernosamine + 2 NADPH + 2 O2 + H(+) = dTDP-2,3,6-trideoxy-3-C-methyl-4-O-methyl-3-nitroso-beta-L-arabino-hexopyranose + 2 NADP(+) + 3 H2O; dTDP-beta-L-evernosamine + NADPH + O2 = dTDP-N-hydroxy-beta-L-evernosamine + NADP(+) + H2O; dTDP-N-hydroxy-beta-L-evernosamine + NADPH + O2 + H(+) = dTDP-2,3,6-trideoxy-3-C-methyl-4-O-methyl-3-nitroso-beta-L-arabino-hexopyranose + NADP(+) + 2 H2O
- Amino sugar nitrososynthase DnmZ (EC 1.14.13.-), 1 protein
- Amino sugar nitrososynthase RubN8 (EC 1.14.13.-), 1 protein
- Spectinabilin polyketide synthase system protein NorA (EC 2.3.1.290), 1 protein: 4-nitrobenzoyl-CoA + 6 (S)-methylmalonyl-CoA + malonyl-CoA + 6 NADPH + 12 H(+) = demethyldeoxyspectinabilin + 7 CO2 + 6 NADP(+) + 8 CoA + 5 H2O
- Spectinabilin polyketide synthase system protein NorA' (EC 2.3.1.290), 1 protein: 4-nitrobenzoyl-CoA + 6 (S)-methylmalonyl-CoA + malonyl-CoA + 6 NADPH + 12 H(+) = demethyldeoxyspectinabilin + 7 CO2 + 6 NADP(+) + 8 CoA + 5 H2O
- Spectinabilin polyketide synthase system protein NorB (EC 2.3.1.290), 1 protein: 4-nitrobenzoyl-CoA + 6 (S)-methylmalonyl-CoA + malonyl-CoA + 6 NADPH + 12 H(+) = demethyldeoxyspectinabilin + 7 CO2 + 6 NADP(+) + 8 CoA + 5 H2O
- Spectinabilin polyketide synthase system protein NorC (EC 2.3.1.290), 1 protein: 4-nitrobenzoyl-CoA + 6 (S)-methylmalonyl-CoA + malonyl-CoA + 6 NADPH + 12 H(+) = demethyldeoxyspectinabilin + 7 CO2 + 6 NADP(+) + 8 CoA + 5 H2O
- Probable dTDP-4-oxo-2,6-dideoxy-D-glucose 3,5-epimerase (EC 5.1.3.-), 1 protein
- Probable dTDP-4,6-dihydroxy-2-methyloxan-3-one 4-ketoreductase (EC 1.1.1.-), 1 protein
- L-olivosyl-oleandolide 3-O-methyltransferase (EC 2.1.1.239), 1 protein: L-olivosyl-oleandolide + S-adenosyl-L-methionine = L-oleandrosyl-oleandolide + S-adenosyl-L-homocysteine + H(+)
- 1H-pyrrole-2-carbonyl-[peptidyl-carrier protein] chlorinase (EC 1.14.19.56), 1 protein: (1H-pyrrole-2-carbonyl)-[peptidyl-carrier protein] + 2 FADH2 + 2 chloride + 2 O2 = (4,5-dichloro-1H-pyrrole-2-carbonyl)-[peptidyl-carrier protein] + 2 FAD + 4 H2O; (1H-pyrrole-2-carbonyl)-[peptidyl-carrier protein] + FADH2 + chloride + O2 = (5-chloro-1H-pyrrole-2-carbonyl)-[peptidyl-carrier protein] + FAD + 2 H2O; (5-chloro-1H-pyrrole-2-carbonyl)-[peptidyl-carrier protein] + FADH2 + chloride + O2 = (4,5-dichloro-1H-pyrrole-2-carbonyl)-[peptidyl-carrier protein] + FAD + 2 H2O
- Tryptophan 7-halogenase PrnA (EC 1.14.19.9), 1 protein: L-tryptophan + FADH2 + chloride + O2 = 7-chloro-L-tryptophan + FAD + 2 H2O
- Monodechloroaminopyrrolnitrin synthase PrnB (EC 1.14.19.-), 1 protein: 7-chloro-L-tryptophan + AH2 + O2 = monodechloroaminopyrrolnitrin + A + CO2 + 2 H2O
- Monodechloroaminopyrrolnitrin halogenase PrnC (EC 1.14.14.-), 1 protein
- Aminopyrrolnitrin oxygenase PrnD (EC 1.14.13.-), 1 protein: aminopyrrolnitrin + NADPH + 2 O2 + H(+) = pyrrolnitrin + NADP(+) + 2 H2O
- L-proline trans-4-hydroxylase (EC 1.14.11.57), 1 protein: L-proline + 2-oxoglutarate + O2 = trans-4-hydroxy-L-proline + succinate + CO2
- Dialkyldecalin synthase (EC 5.5.1.-), 1 protein: 4-[(2E,7S,8E,10E,13R,14R,16E,18E)-14-ethyl-7,13-dihydroxy-2,16,18-trimethylicosa-2,8,10,16,18-pentaenoyl]-2-methylidene-5-oxo-2,5-dihydro-1H-pyrrol-3-olate = 4-[(1R,2R,4aS,5S,8aR)-2-[(2R,3R,5E,7E)-3-ethyl-2-hydroxy-5,7-dimethylnona-5,7-dien-1-yl]-5-hydroxy-1-methyl-1,2,4a,5,6,7,8,8a-octahydronaphthalene-1-carbonyl]-2-methylidene-5-oxo-2,5-dihydro-1H-pyrrol-3-olate
- Tryptophan 5-halogenase PyrH (EC 1.14.19.58), 1 protein: L-tryptophan + FADH2 + chloride + O2 = 5-chloro-L-tryptophan + FAD + 2 H2O
- Spiro-conjugate synthase (EC 5.-.-.-), 1 protein: 4-[(1R,2R,4aS,5S,8aR)-2-[(2R,3R,5E,7E)-3-ethyl-2-hydroxy-5,7-dimethylnona-5,7-dien-1-yl]-5-hydroxy-1-methyl-1,2,4a,5,6,7,8,8a-octahydronaphthalene-1-carbonyl]-2-methylidene-5-oxo-2,5-dihydro-1H-pyrrol-3-olate = (1S,3R,6R,8R,9R,11R,14S,15S,19R,20R)-8-ethyl-9,15-dihydroxy-3,4,6,20-tetramethyl-21,23-dioxo-24-azapentacyclo[20.2.1.0(1,6).0(11,20).0(14,19)]pentacosa-4,12,22(25)-trien-25-olate
- L-lysine cyclodeaminase (EC 4.3.1.28), 1 protein: L-lysine = L-pipecolate + NH4(+)
- dTDP-3-amino-3,6-dideoxy-alpha-D-galactopyranose transaminase (EC 2.6.1.90), 1 protein: dTDP-3-amino-3,6-dideoxy-alpha-D-galactopyranose + 2-oxoglutarate = dTDP-3-dehydro-6-deoxy-alpha-D-galactose + L-glutamate
- dTDP-4-oxo-6-deoxy-alpha-D-glucose-3,4-oxoisomerase (EC 5.3.2.3), 1 protein: dTDP-4-dehydro-6-deoxy-alpha-D-glucose = dTDP-3-dehydro-6-deoxy-alpha-D-galactose
- dTDP-3-amino-3,6-dideoxy-alpha-D-galactopyranose N,N-dimethyltransferase (EC 2.1.1.236), 1 protein: dTDP-3-amino-3,6-dideoxy-alpha-D-galactopyranose + 2 S-adenosyl-L-methionine = dTDP-D-ravidosamine + 2 S-adenosyl-L-homocysteine + 2 H(+)
- 8-amino-8-demethylriboflavin N,N-dimethyltransferase (EC 2.1.1.343), 1 protein: 8-amino-8-demethylriboflavin + 2 S-adenosyl-L-methionine = roseoflavin + 2 S-adenosyl-L-homocysteine + 2 H(+)
- 8-demethyl-8-aminoriboflavin-5'-phosphate synthase (EC 2.6.1.114), 1 protein: FMN + L-glutamate + 3 A + O2 + H2O = 8-amino-8-demethylriboflavin 5'-phosphate + 2-oxoglutarate + 3 AH2 + CO2 + H(+)
- Cycloaraneosene synthase sdnA (EC 4.2.3.191), 1 protein: (2E,6E,10E)-geranylgeranyl diphosphate = cycloaraneosene + diphosphate
- Cytochrome P450 monooxygenase sdnB (EC 1.-.-.-), 1 protein
- Geranylgeranyl diphosphate synthase sdnC (EC 2.5.1.-, 2.5.1.1, 2.5.1.29, 2.5.1.10), 1 protein: isopentenyl diphosphate + dimethylallyl diphosphate = (2E)-geranyl diphosphate + diphosphate; isopentenyl diphosphate + (2E)-geranyl diphosphate = (2E,6E)-farnesyl diphosphate + diphosphate; isopentenyl diphosphate + (2E,6E)-farnesyl diphosphate = (2E,6E,10E)-geranylgeranyl diphosphate + diphosphate
- Methyltransferase sdnD (EC 2.1.1.-), 1 protein
- Cytochrome P450 monooxygenase sdnE (EC 1.-.-.-), 1 protein
- Cytochrome P450 monooxygenase sdnF (EC 1.-.-.-), 1 protein
- Sordarin/hypoxysordarin biosynthesis cluster protein G, 1 protein
- Cytochrome P450 monooxygenase sdnH (EC 1.-.-.-), 1 protein
- GDP-mannose 4,6-dehydratase sdnI (EC 4.2.1.47), 1 protein: GDP-alpha-D-mannose = GDP-4-dehydro-alpha-D-rhamnose + H2O
- Glycosyltransferase sdnJ (EC 2.4.1.353), 1 protein: sordaricin + GDP-6-deoxy-alpha-D-altrose = 4'-O-demethylsordarin + GDP + H(+)
- Short-chain dehydrogenase sdnK (EC 1.1.1.-), 1 protein
- Polyketide methyltransferase sdnL (EC 2.1.1.-), 1 protein
- Transcriptional regulator sdnM, 1 protein
- FAD-dependent monooxygenase sdnN (EC 1.-.-.-), 1 protein
- Highly reducing polyketide synthase sdnO (EC 2.3.1.-), 1 protein
- Sordarin/hypoxysordarin biosynthesis cluster protein P, 1 protein
- Cytochrome P450 monooxygenase sdnQ (EC 1.-.-.-), 1 protein
- Beta-lactamase-like protein sdnR (EC 3.5.-.-), 1 protein
- Transcription factor sdnS, 1 protein
- Cytochrome P450 monooxygenase sdnT (EC 1.-.-.-), 1 protein
- (3S)-3-amino-3-(3-chloro-4-hydroxyphenyl)propanoyl-[peptidyl-carrier protein SgcC2] monooxygenase (EC 1.14.14.15), 1 protein: (3S)-3-amino-3-(3-chloro-4-hydroxyphenyl)propanoyl-[SgcC2 peptidyl-carrier protein] + FADH2 + O2 = (3S)-3-amino-3-(3-chloro-4,5-dihydroxyphenyl)propanoyl-[SgcC2 peptidyl-carrier protein] + FAD + H2O + H(+)
- NADH-dependent FAD reductase (EC 1.5.1.37), 1 protein: FADH2 + NAD(+) = FAD + NADH + 2 H(+)
- Deoxynogalonate monooxygenase (EC 1.13.12.22), 1 protein: deoxynogalonate + O2 = nogalonate + H2O + H(+)
- Nogalonic acid methyl ester cyclase (EC 5.5.1.26), 1 protein: nogalaviketone = methyl nogalonate
- Desulfo-A47934 sulfotransferase (EC 2.8.2.36), 1 protein: desulfo-A47934 + 3'-phosphoadenylyl sulfate = A47934 + adenosine 3',5'-bisphosphate + H(+)
- Arginine N(omega)-methyltransferase (EC 2.1.1.381), 1 protein: L-arginine + S-adenosyl-L-methionine = N(omega)-methyl-L-arginine + S-adenosyl-L-homocysteine + H(+)
- Nitrosourea synthase (EC 1.14.13.250), 1 protein: N(omega)-methyl-L-arginine + 2 NADH + 3 O2 + H(+) = N(delta)-hydroxy-N(omega)-methyl-N(omega)-nitroso-L-citrulline + 2 NAD(+) + 3 H2O; N(omega)-methyl-L-arginine + NADH + O2 + H(+) = N(delta)-hydroxy-N(omega)-methyl-L-arginine + NAD(+) + H2O; N(delta)-hydroxy-N(omega)-methyl-L-arginine + NADH + O2 = N(delta),N(omega')-dihydroxy-N(omega)-methyl-L-arginine + NAD(+) + H2O; N(delta),N(omega')-dihydroxy-N(omega)-methyl-L-arginine + O2 = N(delta)-hydroxy-N(omega)-methyl-N(omega)-nitroso-L-citrulline + H2O; 2 N(delta)-hydroxy-N(omega)-methyl-N(omega)-nitroso-L-citrulline + AH2 = 2 N(delta)-hydroxy-N(omega)-methyl-L-citrulline + 2 nitric oxide + A
- Polyketide biosynthesis protein ThaF (EC 2.3.1.39), 1 protein: holo-[ACP] + malonyl-CoA = malonyl-[ACP] + CoA
- Polyketide synthase ThaG, 1 protein
- Polyketide synthase ThaH, 1 protein
- Polyketide synthase ThaQ, 1 protein
- Cobalamin-dependent radical SAM methyltransferase TokK (EC 2.1.1.-), 1 protein
- L-tyrosine peroxygenase (EC 1.11.2.6), 1 protein: L-tyrosine + H2O2 = L-dopa + H2O
- Validamycin A dioxygenase (EC 1.14.11.52), 1 protein: validamycin A + 2-oxoglutarate + O2 = validamycin B + succinate + CO2 + H(+); validoxylamine A + 2-oxoglutarate + O2 = validoxylamine B + succinate + CO2 + H(+)
- Zwittermicin A synthase ZmaJ (EC 6.2.1.72), 1 protein: holo-[peptidyl-carrier protein] + L-serine + ATP = L-seryl-[peptidyl-carrier protein] + AMP + diphosphate
